Copb1 (MGI:MGI:1917599)
Organism: Mus musculus
Type: Gene Ontology causal activity model

Other statements:
- Copb1 (located in COPI-coated vesicle) [direct assay: PMID 19587158]
- Copb1 (located in Golgi apparatus) [direct assay: PMID 10747018]